MNXR99791: reaction in the MetaNetX namespace

Reaction: 2 UDP (MNXM1102128) + De-Fuc form of PA6 (MNXM164724) = 2 UDP-alpha-D-galactose (MNXM1104754) + ((N-acetyl-D-glucosaminyl)2-(alpha-D-mannosyl)2-beta-D-mannosyl-diacetylchitobiosyl)-L-asparagine (protein) (MNXM6483)
Not balanced or not checked.

The same reaction in each source database:
- BiGG G14N1g: 2 H+ + 2 UDP C9H11N2O12P2 + De-Fuc form of PA6 = 2 UDPgalactose + ((N-acetyl-D-glucosaminyl)2-(alpha-D-mannosyl)2-beta-D-mannosyl-diacetylchitobiosyl)-L-asparagine (protein)
